Organism: Homo sapiens

Regulation collected from pathway and interaction resources:
1. ABL1 (Tyrosine-protein kinase ABL1) activates [this gene product] [PhosphoSite, SIGNOR; PMID 30174304]
2. Phosphorylation at Tyr153 by ABL1 [PhosphoSite, SIGNOR; PMID 30174304]
3. Binding partners, no direction known: ASB9 [HINT, HuRI, IntAct; PMID 20302626, 33961781, 32296183]; [this gene product] [HINT, HPRD; PMID 10737943, 8692275, 10748055, 12401781]; OCM [HuRI, IntAct; PMID 32296183]; VDAC1 [HPRD, SPIKE; PMID 11602586, 7525559, 16189514]

Intercellular roles and location: intracellular

Target: CKMT1B
Identifier: P12532
Protein name: Creatine kinase U-type, mitochondrial